MNXR103909: RE3445

Reaction: 10,11-dihydro-LTB4-CoA (MNXM162793) + O2 (MNXM735438) = 5(S),12(R)-dihydroxy-eicosa-2,8-trans-6,14-cis-tetraenoyl-CoA (MNXM163206) + H2O2 (MNXM732620)
Mass and charge balanced.
Compounds:
- 10,11-dihydro-LTB4-CoA (MNXM162793; biggM:CE5969), C41H64N7O19P3S, charge -4, SMILES CCCCC/C=C\C[C@@H](O)CC/C=C/C=C\[C@@H](O)CCCC(=O)SCCNC(=O)CCNC(=O)C(O)C(C)(C)COP(=O)([O-])OP(=O)([O-])OCC1O[C@H](N2C=NC3=C2N=CN=C3N)C(O)C1OP(=O)([O-])[O-]
- O2 (MNXM735438; chebi:15379), O2, charge 0, SMILES O=O
- 5(S),12(R)-dihydroxy-eicosa-2,8-trans-6,14-cis-tetraenoyl-CoA (MNXM163206; biggM:CE5970), C41H62N7O19P3S, charge -4, SMILES CCCCC/C=C\CC(O)CC/C=C/C=C\[C@@H](O)C/C=C/C(=O)SCCNC(=O)CCNC(=O)C(O)C(C)(C)COP(=O)([O-])OP(=O)([O-])OCC1O[C@H](N2C=NC3=C2N=CN=C3N)C(O)C1OP(=O)([O-])[O-]
- H2O2 (MNXM732620; chebi:16240), H2O2, charge 0, SMILES [H]OO[H]

The same reaction in each source database:
- BiGG RE3445M (RE3445): Hydrogen peroxide + 5(S),12(R)-dihydroxy-eicosa-2,8-trans-6,14-cis-tetraenoyl-CoA = O2 O2 + 10,11-dihydro-LTB4-CoA
- BiGG RE3445X (RE3445): Hydrogen peroxide + 5(S),12(R)-dihydroxy-eicosa-2,8-trans-6,14-cis-tetraenoyl-CoA = O2 O2 + 10,11-dihydro-LTB4-CoA
